Mitochondrial distribution and morphology protein 12 (MDM12, YOL009C, UniProt Q92328); also called Mitochondrial inheritance component MDM12

Organism: Saccharomyces cerevisiae S288C
General function: protein import into mitochondrial outer membrane
Specific function: Component of the ERMES/MDM complex, which serves as a molecular tether to connect the endoplasmic reticulum and mitochondria. Components of this complex are involved in the control of mitochondrial shape and protein biogenesis and may function in phospholipid exchange. MDM12 is required for the interaction of the ER-resident membrane protein MMM1 and the outer mitochondrial membrane-resident beta-barrel protein MDM10. The MDM12-MMM1 subcomplex functions in the major beta-barrel assembly pathway that is responsible for biogenesis of all mitochondrial outer membrane beta-barrel proteins, and acts in a late step after the SAM complex. The MDM10-MDM12-MMM1 subcomplex further acts in the TOM40-specific pathway after the action of the MDM12-MMM1 complex. Essential for establishing and maintaining the structure of mitochondria and maintenance of mtDNA nucleoids.

Pathways
Cardiolipin Biosynthesis (PW002431); Cardiolipin Biosynthesis CL(10:0/10:0/10:0/28:0) (PW003484); Cardiolipin Biosynthesis CL(10:0/10:0/10:0/30:0) (PW003501); Cardiolipin Biosynthesis CL(10:0/10:0/12:0/26:0) (PW003502); Cardiolipin Biosynthesis CL(10:0/10:0/12:0/28:0) (PW003503)

Gene Ontology
Function: mitochondrion-ER tethering; phospholipid transport; protein import into mitochondrial outer membrane; mitochondrial outer membrane; mitochondrion inheritance; endoplasmic reticulum membrane; ERMES complex; mitochondrial genome maintenance; mitochondrial outer membrane translocase complex assembly